Lysophospholipase NTE1 (NTE1, YML059C, UniProt Q04958); also called Intracellular phospholipase B, Neuropathy target esterase homolog

Organism: Saccharomyces cerevisiae S288C
EC: 3.1.1.5
Location: Endoplasmic reticulum membrane; Multi-pass membrane protein
General function: Involved in metabolic process
Specific function: Intracellular phospholipase B that catalyzes the double deacylation of phosphatidylcholine (PC) to glycerophosphocholine (GroPCho). Plays an important role in membrane lipid homeostasis. Responsible for the rapid PC turnover in response to inositol, elevated temperatures, or when choline is present in the growth medium

Reactions
PC(16:0/16:0) + water => Glycerophosphocholine + hydron + Palmitic acid
PC(14:0/0:0) + water => Glycerophosphocholine + a carboxylate
PC(16:0/0:0) + water => Glycerophosphocholine + a carboxylate
LysoPC(10:0) + water => Glycerophosphocholine + a carboxylate
PC(16:1(9Z)/0:0) + water => Glycerophosphocholine + a carboxylate
fatty acid + hydron + Glycerophosphocholine <=> water + phosphatidylcholine

Pathways
Choline metabolism (PW002494); Glycerophospholipid metabolism (PW002493); Lysolipid incorporation into ER (PW002532); Lysolipid incorporation into ER PC(10:0/10:0) (PW002780); Lysolipid incorporation into ER PC(14:0/14:0) (PW002783); Glycerophospholipid metabolism (ec00564)

Metabolites
Palmitic acid; Glycerophosphocholine; sn-Glycero-3-phosphocholine; hydron; water; PC(14:0/0:0); PC(16:0/0:0); PC(16:0/16:0); PC(16:1(9Z)/0:0); PC(18:0/0:0); PC(18:1(9Z)/0:0); LysoPC(20:4(5Z,8Z,11Z,14Z)); LysoPC(10:0)

Gene Ontology
Component: organelle membrane; endoplasmic reticulum membrane; cell part; membrane
Function: hydrolase activity, acting on ester bonds; carboxylesterase activity; lysophospholipase activity; catalytic activity; hydrolase activity
Process: lipid metabolic process; organophosphate metabolic process; phospholipid metabolic process; glycerophospholipid metabolic process; phosphatidylcholine metabolic process; metabolic process; primary metabolic process

References
PMID 9169872, PMID 14562095, PMID 14562106, PMID 15044461, PMID 15611060, PMID 15665377, PMID 16777854, PMID 16847258, PMID 17330950, PMID 17563356, PMID 18407956